Ortholog: lyso-ornithine lipid O-acyltransferase
KEGG ortholog K22617
Symbol: olsA
EC: 2.3.1.270

[Functional classification]
* KEGG Orthology (KO) > Not Included in Pathway or Brite > Unclassified: metabolism > Enzymes with EC numbers
* Enzymes > 2. Transferases > 2.3  Acyltransferases > 2.3.1  Transferring groups other than aminoacyl groups > 2.3.1.270  lyso-ornithine lipid O-acyltransferase

[Genes in model organisms]
* Pseudomonas aeruginosa PAO1: PA4351

[Cross-references]
* COG: COG0204
* GO: 0043808

[References]
* Weissenmayer B et al. Identification of a gene required for the biosynthesis of ornithine-derived lipids. Mol Microbiol 45:721-33 (2002) doi:10.1046/j.1365-2958.2002.03043.x
* Lewenza S et al. The olsA gene mediates the synthesis of an ornithine lipid in Pseudomonas aeruginosa during growth under phosphate-limiting conditions, but is not involved in antimicrobial peptide susceptibility. FEMS Microbiol Lett 320:95-102 (2011) doi:10.1111/j.1574-6968.2011.02295.x
